S-adenosyl-L-methionine biosynthesis in Legionella pneumophila (strain Lens)

Class: Amino-acid biosynthesis

Sub-pathway: S-adenosyl-L-methionine from L-methionine
Step 1 of 1: S-adenosylmethionine synthase, gene metK (lpl1999), UniProt Q5WV18, EC 2.5.1.6
  L-methionine + ATP + H2O = S-adenosyl-L-methionine + phosphate + diphosphate [RHEA:21080]
  Cofactors: Mg(2+), K(+)
  Location: Cytoplasm
  Function: Catalyzes the formation of S-adenosylmethionine (AdoMet) from methionine and ATP. The overall synthetic reaction is composed of two sequential steps, AdoMet formation and the subsequent tripolyphosphate hydrolysis which occurs prior to release of AdoMet from the enzyme.
  Evidence for the pathway: by sequence model
